One subsystem of iETEC_1333, a genome-scale metabolic model of Escherichia coli ETEC H10407: 15 reactions and 10 genes.

1. Murein polymerizing transglycosylase
   2 Undecaprenyl-diphospho-N-acetylmuramoyl-(N-acetylglucosamine)-L-ala-D-glu-meso-2,6-diaminopimeloyl-D-ala-D-ala [cytosol] → 2 H+ [cytosol] + Two linked disacharide pentapeptide murein units (uncrosslinked, middle of chain) [periplasm] + 2 Undecaprenyl diphosphate [cytosol]
   Genes: (ETEC_3646 and ETEC_1134) or (ETEC_0145 and ETEC_1134) or (ETEC_1134 and ETEC_2676)

2. Murein L,D-carboxypeptidase (murein5p5p) (periplasm), EC 3.4.17.13
   H2O + Two linked disacharide pentapeptide murein units (uncrosslinked, middle of chain) → D-Alanyl-D-alanine + Two linked disacharide pentapeptide and tripeptide murein units (uncrosslinked, middle of chain)  (periplasm)

3. Murein D,D-carboxypeptidase (murein5p3p) (periplasm), EC 3.4.16.4
   H2O + Two linked disacharide pentapeptide and tripeptide murein units (uncrosslinked, middle of chain) → D-Alanine + Two linked disacharide tetrapeptide and tripeptide murein units (uncrosslinked, middle of chain)  (periplasm)
   Genes: ETEC_0660 or ETEC_3447 or ETEC_0906 or ETEC_2153

4. Murein L,D-carboxypeptidase (murein4p3p) (periplasm), EC 3.4.17.13
   H2O + Two linked disacharide tetrapeptide and tripeptide murein units (uncrosslinked, middle of chain) → D-Alanine + Two linked disacharide tripeptide murein units (uncrosslinked, middle of chain)  (periplasm)

5. Murein polymerizing transglycosylase 2 (three linked units)
   Two linked disacharide pentapeptide murein units (uncrosslinked, middle of chain) [periplasm] + Undecaprenyl-diphospho-N-acetylmuramoyl-(N-acetylglucosamine)-L-ala-D-glu-meso-2,6-diaminopimeloyl-D-ala-D-ala [cytosol] → H+ [cytosol] + Three linked disacharide pentapeptide murein units (uncrosslinked, middle of chain) [periplasm] + Undecaprenyl diphosphate [cytosol]
   Genes: (ETEC_3646 and ETEC_1134) or (ETEC_0145 and ETEC_1134) or (ETEC_1134 and ETEC_2676)

6. Murein crosslinking transpeptidase 1A:(A2pm->D-ala) (periplasm)
   Three linked disacharide pentapeptide murein units (uncrosslinked, middle of chain) → 2 D-Alanine + Three disacharide linked murein units (pentapeptide crosslinked tetrapeptide (A2pm->D-ala) tetrapeptide corsslinked tetrapeptide (A2pm->D-ala)) (middle of chain)  (periplasm)
   Genes: ETEC_0082 or ETEC_0663 or ETEC_3646 or ETEC_0145

7. Murein D,D-carboxypeptidase (murein5px4px4p) (periplasm), EC 3.4.16.4
   H2O + Three disacharide linked murein units (pentapeptide crosslinked tetrapeptide (A2pm->D-ala) tetrapeptide corsslinked tetrapeptide (A2pm->D-ala)) (middle of chain) → D-Alanine + Three disacharide linked murein units (tetrapeptide crosslinked tetrapeptide (A2pm->D-ala) & tetrapeptide corsslinked tetrapeptide (A2pm->D-ala)) (middle of chain)  (periplasm)
   Genes: ETEC_0660 or ETEC_3447 or ETEC_0906 or ETEC_2153

8. Murein crosslinking transpeptidase 1A:(A2pm->D-ala) (periplasm)
   Two linked disacharide pentapeptide murein units (uncrosslinked, middle of chain) → D-Alanine + Two disacharide linked murein units, pentapeptide crosslinked tetrapeptide (A2pm->D-ala) (middle of chain)  (periplasm)
   Genes: ETEC_0082 or ETEC_0663 or ETEC_0145 or ETEC_3646

9. Murein L,D-carboxypeptidase (murein5px4p) (periplasm), EC 3.4.17.13
   H2O + Two disacharide linked murein units, pentapeptide crosslinked tetrapeptide (A2pm->D-ala) (middle of chain) → D-Alanyl-D-alanine + Two disacharide linked murein units, tripeptide crosslinked tetrapeptide (A2pm->D-ala) (middle of chain)  (periplasm)

10. Murein D,D-carboxypeptidase (murein5px4p) (periplasm), EC 3.4.16.4
   H2O + Two disacharide linked murein units, pentapeptide crosslinked tetrapeptide (A2pm->D-ala) (middle of chain) → D-Alanine + Two disacharide linked murein units, tetrapeptide corsslinked tetrapeptide (A2pm->D-ala) (middle of chain)  (periplasm)
   Genes: ETEC_0660 or ETEC_3447 or ETEC_0906 or ETEC_2153

11. Murein crosslinking transpeptidase 1B:(A2pm->A2pm) (periplasm)
   Two linked disacharide pentapeptide murein units (uncrosslinked, middle of chain) → D-Alanyl-D-alanine + Two disacharide linked murein units, pentapeptide corsslinked tripeptide (A2pm->A2pm) (middle of chain)  (periplasm)
   Genes: ETEC_0145 or ETEC_3646

12. Murein L,D-carboxypeptidase (murein5px3p) (periplasm), EC 3.4.17.13
   H2O + Two disacharide linked murein units, pentapeptide corsslinked tripeptide (A2pm->A2pm) (middle of chain) → D-Alanyl-D-alanine + Two disacharide linked murein units, tripeptide crosslinked tripeptide (A2pm->A2pm) (middle of chain)  (periplasm)

13. Murein D,D-carboxypeptidase (murein5p5p) (periplasm), EC 3.4.16.4
   H2O + Two linked disacharide pentapeptide murein units (uncrosslinked, middle of chain) → D-Alanine + Two linked disacharide pentapeptide and tetrapeptide murein units (uncrosslinked, middle of chain)  (periplasm)
   Genes: ETEC_0660 or ETEC_3447 or ETEC_0906 or ETEC_2153

14. Murein D,D-carboxypeptidase (murein5p4p) (periplasm), EC 3.4.16.4
   H2O + Two linked disacharide pentapeptide and tetrapeptide murein units (uncrosslinked, middle of chain) → D-Alanine + Two linked disacharide tetrapeptide murein units (uncrosslinked, middle of chain)  (periplasm)
   Genes: ETEC_0660 or ETEC_3447 or ETEC_0906 or ETEC_2153

15. Murein L,D-carboxypeptidase (murein4p4p) (periplasm), EC 3.4.17.13
   H2O + Two linked disacharide tetrapeptide murein units (uncrosslinked, middle of chain) → D-Alanine + Two linked disacharide tetrapeptide and tripeptide murein units (uncrosslinked, middle of chain)  (periplasm)

Subsystem: Murein Biosynthesis